Relations of Homo sapiens NAB1 in Comparative Toxicogenomics Database, through Pathway Commons
Gene-to-gene relations here were derived automatically, often by joining two papers through a shared chemical. They need not mean that one gene acts on the other.

NAB1 has its expression controlled by ESR2 [PMID 19059307]; INS [PMID 28628672]; NOG [PMID 27188386].
NAB1 is affected by (-)-demecolcine [PMID 23649840]; 17beta-estradiol [PMID 31614463]; 2-methylcholine [PMID 21179406]; 3-isobutyl-1-methyl-7H-xanthine [PMID 28628672]; CGP 52608 [PMID 28238834]; Delta(9)-tetrahydrocannabinol [PMID 29691375]; FR900359 [PMID 37730182]; N(alpha)-methyl-L-tryptophan [PMID 31054353]; Resveratrol [PMID 19167446]; Zinc deficiency [PMID 18356318]; aflatoxin B1 [PMID 27153756]; aristolochic acid A [PMID 33212167]; benzene [PMID 19162166]; benzo[a]pyrene [PMID 27901495]; benzo[a]pyrene diol epoxide I [PMID 20018196]; bisphenol F [PMID 28628672]; caffeine [PMID 35688186]; cobalt dichloride [PMID 19376846]; copper(II) sulfate [PMID 19549813]; coumarin [PMID 35688186]; coumestrol [PMID 19167446]; dexamethasone [PMID 28628672]; dicrotophos [PMID 28302478]; dorsomorphin [PMID 27188386]; entinostat [PMID 26272509, 27188386].
NAB1 is affected by hydrogen peroxide [PMID 20044591]; indometacin [PMID 28628672]; menadione [PMID 20044591]; methylmercury chloride [PMID 26272509]; piroxicam [PMID 21858171]; raloxifene hydrochloride [PMID 19059307]; sunitinib [PMID 31533062]; tamoxifen [PMID 14699072, 19059307]; temozolomide [PMID 31758290]; valproic acid [PMID 24383497]; zoledronic acid [PMID 24714768].
NAB1 is in a complex with RORA.